Kinetic measurements of one enzymatic reaction
Mycobacterium tuberculosis: adenosylmethionine---8-amino-7-oxononanoate transaminase (EC 2.6.1.62), bioA (P9WQ81). Source: Structural characterization of the Mycobacterium tuberculosis biotin biosynthesis enzymes 7,8-diaminopelargonic acid synthase and dethiobiotin synthetase (PMID 20565114).
  forward direction; recombinant; 22 °C; kcat 0.012 s^-1, concentration(Pyridoxal phosphate) 0.0001 M, concentration(S-Adenosyl-L-methionine) 0 to 0.001 M, Km(S-Adenosyl-L-methionine) 0.00045 ± 0.0002 M, kcat/Km(S-Adenosyl-L-methionine) 30 M^-1 s^-1

Reaction: Pyridoxal phosphate + S-Adenosyl-L-methionine <-> Pyridoxamine phosphate + S-Adenosyl-4-methylthio-2-oxobutanoate (SABIO-RK)